Bordbar2011_HumanErythrocyte_MetabolicNetwork (BioModels MODEL1106080000): Exchange and demand reactions
Organism: Homo sapiens
99 reactions.

Boundary reactions, extracellular, leaves the system: 3',5'-Cyclic GMP; 3-Methoxytyramine; 4-Pyridoxate; Acetate; L-Alanine; L-Ascorbate; Bilirubin monoglucuronide; cAMP; Carbon monoxide; Oxidized glutathione; L-Homocysteine; Hypoxanthine; Inosine; D-Lactate; L-Lactate; Leukotriene B4; Metanephrine; Nicotinamide; L-Normetanephrine; Putrescine; Pyruvate; Spermidine; Spermine; Thiamin monophosphate; Urea; Uridine.
Boundary reactions, extracellular, enters the system: 5-Amino-4-oxopentanoate; N-Acetylneuraminate; Adrenaline; L-Arginine; Choline; L-Cysteine; Dehydroascorbate; Dopamine; Ethanolamine; D-Galactose; D-Glucosamine; D-Glucose; 5-L-Glutamyl-L-alanine; Glycine; Glycerol; Hexadecanoate (n-C16:0); Leukotriene A4; linoleic acid (all cis C18:2) n-6; D-Mannose; L-Methionine; Nicotinate; Norepinephrine; octadecenoate (n-C18:1); Orotate; Phosphate; Pyridoxamine; Thiamin.
Boundary reactions, extracellular, both ways: Acetaldehyde; Adenine; Adenosine; Calcium; Chloride; CO2; Fe2+; D-Fructose; Fumarate; L-Glutamine; H+; H2O; Hydrogen peroxide; Bicarbonate; potassium; L-Malate; Sodium; Ammonium; O2; L-Phenylalanine; Pyridoxal; Pyridoxine; Riboflavin.
Boundary reactions, cytoplasm, both ways: ADPribose 2'-phosphate; 2-Oxoglutarate; Band membrane protein (universal, erythrocyte -> 2.1,3,4.1); Band membrane protein (methylated, universal, erythrocyte -> 2.1,3,4.1); Formate; 1D-myo-Inositol 1,3,4,5-tetrakisphosphate; 1D-myo-Inositol 1,3,4-trisphosphate; 1D-myo-Inositol 1,4,5-trisphosphate; 1D-myo-Inositol 1,4-bisphosphate; phosphatidylcholine (homo sapiens, C16:0, C16:0); phosphatidylcholine (homo sapiens, C16:0, C18:1); phosphatidylcholine (homo sapiens, C16:0, C18:2); phosphatidylcholine (homo sapiens, C18:1, C18:1); phosphatidylcholine (homo sapiens, C18:1, C18:2); phosphatidylcholine (homo sapiens, C18:2, C16:0); phosphatidylcholine (homo sapiens, C18:2, C18:1); phosphatidylethanolamine (homo sapiens, C16:0, C16:0); phosphatidylethanolamine (homo sapiens, C16:0, C18:1); phosphatidylethanolamine (homo sapiens, C16:0, C18:2); phosphatidylethanolamine (homo sapiens, C18:1, C18:1).
Boundary reactions, cytoplasm, leaves the system: phosphatidylethanolamine (homo sapiens, C18:1, C18:2); phosphatidylethanolamine (homo sapiens, C18:2, C16:0); phosphatidylethanolamine (homo sapiens, C18:2, C18:1).